Operon: yhhZ-yrhA-insA6AB6B6
Species: Escherichia coli K-12 MG1655
Database: RegulonDB 14.5
Location: 3581863-3584309, forward strand
Promoter sequences: the transcription start is the capital letter

Genes in order:
1. yhhZ (b3442): putative endonuclease YhhZ
2. yrhA (b3443): putative uncharacterized protein YrhA
3. insA6 (b3444): IS1 protein InsA
4. insAB6 (None): InsAB' transposase
5. insB6 (b3445): IS1 protein InsB

Transcription units:
- yhhZ, yrhA, insA6, insAB6, insB6. Weak evidence.
